Subunit: HNRNPAB
Organism: Homo sapiens

Complexes listed under this subunit:
1. HNRNPAB x2 [PDB; PDB:3s7r]